Organism: Homo sapiens

Complexes listed under this subunit:
- [this subunit] x4 [PDB; PDB:5q0c, PDB:3ifc, PDB:5et6, PDB:3ifa, PDB:5et7]

Subunit: FBP2